Relations of Homo sapiens DGKA in Comparative Toxicogenomics Database, through Pathway Commons
This database curates links between chemicals and genes. Its gene-to-gene pairs are inferred by rule, often only because both genes are linked to the same chemical, so the cited papers may not show a direct effect.

DGKA has its expression controlled by INS [PMID 28628672]; PPARA [PMID 19710929]; TGFB1 [PMID 30165855].
DGKA has its state changed by AQP7 [PMID 11972053, 32406909]; AQP9 [PMID 11972053, 19341753, 32406909]; AS3MT [PMID 28537708, 32406909]; CTSL [PMID 23968587, 32406909]; GSTO1 [PMID 16930657, 32406909]; PNP [PMID 12928150, 19248796, 32406909]; SLCO1B1 [PMID 16479312, 32406909].
DGKA is affected by 17beta-estradiol [PMID 30165855]; 2,3,7,8-tetrachlorodibenzodioxine [PMID 20106945, 21632981, 33387578]; 2,4-dibromophenyl 2,4,6-tribromophenyl ether [PMID 31675489]; 3,3',5,5'-tetrabromobisphenol A [PMID 31675489]; 3-isobutyl-1-methyl-7H-xanthine [PMID 28628672]; Bisphenol B [PMID 34186270]; CGP 52608 [PMID 28238834]; Resveratrol [PMID 25888808]; acrolein [PMID 32699268]; acrylamide [PMID 32763439]; adefovir pivoxil [PMID 25596134]; aflatoxin B1 [PMID 19770486, 20106945, 21632981, 22100608, 27153756]; alpha phellandrene [PMID 25075043]; alpha-pinene [PMID 32699268]; arsenite(3-) [PMID 32406909]; benzo[a]pyrene [PMID 20106945, 21632981, 27901495, 32234424, 32717239]; bis(2-ethylhexyl) phthalate [PMID 31163220]; bisphenol F [PMID 28628672]; calcitriol [PMID 21592394]; chloroacetaldehyde [PMID 25596134]; cidofovir anhydrous [PMID 25596134]; cisplatin [PMID 24280081, 25596134, 27392435]; clodronic acid [PMID 25596134]; cyclosporin A [PMID 25596134]; decabromodiphenyl ether [PMID 31675489].
DGKA is affected by dexamethasone [PMID 28628672]; dioxygen [PMID 25596134]; disodium selenite [PMID 24383545]; doxorubicin [PMID 29803840]; ethyl methanesulfonate [PMID 23649840]; hydrogen peroxide [PMID 32949572]; ifosfamide [PMID 25596134]; indometacin [PMID 28628672]; nickel sulfate [PMID 22714537]; ozone [PMID 32699268]; paracetamol [PMID 22230336]; pirinixic acid [PMID 19710929]; propanal [PMID 26079696]; quercetin [PMID 21632981]; sunitinib [PMID 31533062]; testosterone [PMID 21592394, 33359661]; uranium atom [PMID 15672453]; valproic acid [PMID 29501571]; volatile organic compound [PMID 32699268].
DGKA is in a complex with G3BP1; RORA.